L-proline biosynthesis in Shigella boydii serotype 4 (strain Sb227)

Class: Amino-acid biosynthesis

Sub-pathway: L-glutamate 5-semialdehyde from L-glutamate
Step 1 of 2: Glutamate 5-kinase, gene proB (SBO_0248), UniProt Q325P4, EC 2.7.2.11
  L-glutamate + ATP = L-glutamyl 5-phosphate + ADP [RHEA:14877]
  Location: Cytoplasm
  Evidence for the pathway: by sequence model
Step 2 of 2: Gamma-glutamyl phosphate reductase, gene proA (SBO_0249), UniProt Q325P3, EC 1.2.1.41
  L-glutamate 5-semialdehyde + phosphate + NADP(+) = L-glutamyl 5-phosphate + NADPH + H(+) [RHEA:19541]
  Location: Cytoplasm
  Evidence for the pathway: by sequence model
